Malondialdehyde (part 1 of 14)
Rattus norvegicus, Comparative Toxicogenomics Database, MeSH D008315

Malondialdehyde results in increased expression of protein:
- Acta2, Myb (PMID 7593635)

Malondialdehyde results in increased expression of mRNA:
- Col1a2 (PMID 11295527)

Malondialdehyde results in decreased expression of protein:
- Eef2 (PMID 16469450)

Interactions in context:
- AGT protein results in increased abundance of Malondialdehyde (PMID 19451411)
- Atorvastatin inhibits the reaction [AGT protein results in increased abundance of Malondialdehyde] (PMID 19451411)
- isorhapontigenin inhibits the reaction [AGT protein results in increased abundance of Malondialdehyde] (PMID 15607907)
- ATP7B gene mutant form results in increased abundance of Malondialdehyde (PMID 17303181)
- CAT protein modified form results in decreased abundance of Malondialdehyde (PMID 21600015)
- [SOD1 protein modified form co-treated with CAT protein modified form] results in decreased abundance of Malondialdehyde (PMID 21600015)
- MAPK8 protein promotes the reaction [Malondialdehyde results in increased expression of COL1A2 mRNA] (PMID 11295527)
- FNDC5 protein results in decreased abundance of Malondialdehyde (PMID 32165127)
- NFE2L2 protein promotes the reaction [FNDC5 protein results in decreased abundance of Malondialdehyde] (PMID 32165127)
- GHRL results in decreased abundance of Malondialdehyde (PMID 16868036)
- SOD1 protein modified form results in decreased abundance of Malondialdehyde (PMID 21600015)
- TBX2 protein promotes the reaction [Sevoflurane results in increased abundance of Malondialdehyde] (PMID 37494465)

Effects on cell and tissue processes:
- [Ciprofloxacin results in decreased antioxidant activity] which results in increased abundance of Malondialdehyde, in Brain (PMID 25902267)
- Acetylcysteine inhibits the reaction [[Glucose results in increased apoptotic process] which results in increased abundance of Malondialdehyde], in Mesangial Cells, Cells, Cultured (PMID 18791325)
- [Glucose results in increased apoptotic process] which results in increased abundance of Malondialdehyde, in Mesangial Cells, Cells, Cultured (PMID 18791325)
- [[Amifostine results in decreased cellular response to ionizing radiation] which results in decreased lipid oxidation] which results in decreased abundance of Malondialdehyde, in Kidney (PMID 36455263)
- [[[Asian ginseng co-treated with Amifostine] results in decreased cellular response to ionizing radiation] which results in decreased lipid oxidation] which results in decreased abundance of Malondialdehyde, in Kidney (PMID 36455263)
- [[Asian ginseng results in decreased cellular response to ionizing radiation] which results in decreased lipid oxidation] which results in decreased abundance of Malondialdehyde, in Kidney (PMID 36455263)
- [[Resveratrol results in decreased cellular response to ionizing radiation] which results in decreased detection of oxidative stress] which results in decreased abundance of Malondialdehyde, in Kidney (PMID 36458495)
- [[Resveratrol results in decreased cellular response to ionizing radiation] which results in decreased detection of oxidative stress] which results in decreased abundance of Malondialdehyde, in Liver (PMID 36458495)
- [[Resveratrol results in decreased cellular response to ionizing radiation] which results in decreased detection of oxidative stress] which results in decreased abundance of Malondialdehyde, in Serum (PMID 36458495)
- coenzyme Q10 inhibits the reaction [[Matrines affects cellular response to oxidative stress] which results in increased abundance of Malondialdehyde], in Heart, Cells, Cultured (PMID 38723914)
- Dimethyl Fumarate inhibits the reaction [[Matrines affects cellular response to oxidative stress] which results in increased abundance of Malondialdehyde], in Heart, Cells, Cultured (PMID 38723914)
- ferrostatin-1 inhibits the reaction [[Matrines affects cellular response to oxidative stress] which results in increased abundance of Malondialdehyde], in Heart, Cells, Cultured (PMID 38723914)
- [Matrines affects cellular response to oxidative stress] which results in increased abundance of Malondialdehyde, in Heart, Cells, Cultured (PMID 38723914)
- RSL3 compound promotes the reaction [[Matrines affects cellular response to oxidative stress] which results in increased abundance of Malondialdehyde], in Heart, Cells, Cultured (PMID 38723914)
- [sanggenone C results in decreased cellular response to oxidative stress] which results in decreased abundance of Malondialdehyde, in Brain (PMID 32240450)
- Sodium Selenite inhibits the reaction [[Matrines affects cellular response to oxidative stress] which results in increased abundance of Malondialdehyde], in Heart, Cells, Cultured (PMID 38723914)
- 1,2-Dihydroxybenzene-3,5-Disulfonic Acid Disodium Salt inhibits the reaction [[9,10-Dimethyl-1,2-benzanthracene results in increased detection of oxidative stress] which results in increased abundance of Malondialdehyde], in Mammary Glands, Animal (PMID 39214269)
- 1,2-Dihydroxybenzene-3,5-Disulfonic Acid Disodium Salt promotes the reaction [Doxorubicin inhibits the reaction [[9,10-Dimethyl-1,2-benzanthracene results in increased detection of oxidative stress] which results in increased abundance of Malondialdehyde]], in Mammary Glands, Animal (PMID 39214269)
- [1,2-Dimethylhydrazine results in increased detection of oxidative stress] which results in increased abundance of Malondialdehyde, in Colon (PMID 33754881)
- 18alpha-glycyrrhetinic acid inhibits the reaction [[bisphenol A results in increased detection of oxidative stress] which results in increased abundance of Malondialdehyde], in Liver (PMID 39722417)
- 18alpha-glycyrrhetinic acid inhibits the reaction [[bisphenol A results in increased detection of oxidative stress] which results in increased abundance of Malondialdehyde], in Kidney (PMID 39722417)
- 2-(1',2',3',4'-tetrahydroxybutyl)thiazolidine-4-carboxylic acid inhibits the reaction [[Chlorodiphenyl (54% Chlorine) results in increased detection of oxidative stress] which results in increased abundance of Malondialdehyde], in Testis (PMID 35822628)
- 2-(2-amino-3-methoxyphenyl)-4H-1-benzopyran-4-one inhibits the reaction [Trimetazidine inhibits the reaction [[Paclitaxel results in increased detection of oxidative stress] which results in increased abundance of Malondialdehyde]], in Sciatic Nerve (PMID 35662665)
- 2-tert-butylhydroquinone inhibits the reaction [[Matrines results in increased detection of oxidative stress] which results in increased abundance of Malondialdehyde], in Kidney Tubules, Proximal, Epithelial Cells, Cell Line (PMID 37075934)
- 3-(5-(2,3-dichlorophenyl)-1H-tetrazol-1-yl)methylpyridine inhibits the reaction [[lipopolysaccharide, E coli O55-B5 results in increased detection of oxidative stress] which results in increased abundance of Malondialdehyde], in Liver (PMID 37365769)
- 3-methyladenine inhibits the reaction [Berberine inhibits the reaction [[Cisplatin results in increased detection of oxidative stress] which results in increased abundance of Malondialdehyde]], in Kidney (PMID 39645019)
- [3-nitropropionic acid affects detection of oxidative stress] which results in increased abundance of Malondialdehyde, in Corpus Striatum (PMID 37116597)
- 5,7,3',4'-tetramethylluteolin inhibits the reaction [[Methotrexate results in increased detection of oxidative stress] which results in increased abundance of Malondialdehyde], in Liver (PMID 33530773)
- 5,7,3',4'-tetramethylluteolin inhibits the reaction [[Methotrexate results in increased detection of oxidative stress] which results in increased abundance of Malondialdehyde], in Kidney (PMID 33530773)
- [5,7,3',4'-tetramethylluteolin results in decreased detection of oxidative stress] which results in decreased abundance of Malondialdehyde, in Kidney (PMID 33530773)
- 7-hydroxycoumarin inhibits the reaction [[Streptozocin results in increased detection of oxidative stress] which results in increased abundance of Malondialdehyde], in Myocardium (PMID 36650709)
- [9,10-Dimethyl-1,2-benzanthracene co-treated with 1,2-Dihydroxybenzene-3,5-Disulfonic Acid Disodium Salt] inhibits the reaction [[Doxorubicin results in increased detection of oxidative stress] which results in increased abundance of Malondialdehyde], in Heart (PMID 39214269)
- [[9,10-Dimethyl-1,2-benzanthracene co-treated with 1,2-Dihydroxybenzene-3,5-Disulfonic Acid Disodium Salt] results in increased detection of oxidative stress] which results in increased abundance of Malondialdehyde, in Heart (PMID 39214269)
- [[9,10-Dimethyl-1,2-benzanthracene co-treated with Doxorubicin] results in increased detection of oxidative stress] which results in increased abundance of Malondialdehyde, in Heart (PMID 39214269)
- [9,10-Dimethyl-1,2-benzanthracene results in increased detection of oxidative stress] which results in increased abundance of Malondialdehyde, in Mammary Glands, Animal (PMID 39214269)
- [Acetaminophen results in increased detection of oxidative stress] which results in increased abundance of Malondialdehyde, in Liver (PMID 32909844)
- [acetamiprid results in increased detection of oxidative stress] which results in increased abundance of Malondialdehyde, in Prosencephalon (PMID 37350525)
- [acetamiprid results in increased detection of oxidative stress] which results in increased abundance of Malondialdehyde, in Mesencephalon (PMID 37350525)
- [acetamiprid results in increased detection of oxidative stress] which results in increased abundance of Malondialdehyde, in Rhombencephalon (PMID 37350525)
- [acetamiprid results in increased detection of oxidative stress] which results in increased abundance of Malondialdehyde, in Myocardium (PMID 39067744)
- [[acetamiprid results in increased detection of oxidative stress] which results in increased lipid oxidation] which results in increased abundance of Malondialdehyde, in Prosencephalon (PMID 37350525)
- [[acetamiprid results in increased detection of oxidative stress] which results in increased lipid oxidation] which results in increased abundance of Malondialdehyde, in Mesencephalon (PMID 37350525)
- [[acetamiprid results in increased detection of oxidative stress] which results in increased lipid oxidation] which results in increased abundance of Malondialdehyde, in Rhombencephalon (PMID 37350525)
- Acetylcysteine inhibits the reaction [[[Cadmium Chloride results in increased abundance of Cadmium] which affects detection of oxidative stress] which results in increased abundance of Malondialdehyde], in PC12 Cells (PMID 34767868)
- Acetylcysteine inhibits the reaction [[Cadmium results in increased detection of oxidative stress] which results in increased abundance of Malondialdehyde], in Brain (PMID 34816377)
- Acetylcysteine inhibits the reaction [[Cadmium results in increased detection of oxidative stress] which results in increased abundance of Malondialdehyde], in Liver (PMID 33740178)
- Acetylcysteine inhibits the reaction [[Glyphosate results in increased detection of oxidative stress] which results in increased abundance of Malondialdehyde], in Liver (PMID 33797725)
- Acetylcysteine inhibits the reaction [[Lead results in increased detection of oxidative stress] which results in increased abundance of Malondialdehyde], in Brain (PMID 34816377)
- [Acrylamide results in increased detection of oxidative stress] which results in increased abundance of Malondialdehyde, in Testis (PMID 38614435)
- [Acrylamide results in increased detection of oxidative stress] which results in increased abundance of Malondialdehyde, in Kidney (PMID 38348719)
- [Acrylamide results in increased detection of oxidative stress] which results in increased abundance of Malondialdehyde, in Hepatic Stellate Cells, Cell Line, Transformed (PMID 38740238)
- Adenosine Triphosphate inhibits the reaction [[Sunitinib results in increased detection of oxidative stress] which results in increased abundance of Malondialdehyde] (PMID 32677474)
- agomelatine inhibits the reaction [[[Cadmium Chloride results in increased abundance of Cadmium] which results in increased detection of oxidative stress] which results in increased abundance of Malondialdehyde], in Lung (PMID 37819390)
- alamandine inhibits the reaction [[Doxorubicin results in increased detection of oxidative stress] which results in increased abundance of Malondialdehyde], in Serum (PMID 33882726)
- alamandine inhibits the reaction [[Doxorubicin results in increased detection of oxidative stress] which results in increased abundance of Malondialdehyde], in Myocardium (PMID 33882726)
- [Aldicarb results in increased detection of oxidative stress] which results in increased abundance of Malondialdehyde, in Kidney (PMID 39889879)
- allyl isothiocyanate inhibits the reaction [[Doxorubicin results in increased detection of oxidative stress] which results in increased abundance of Malondialdehyde], in Heart (PMID 34635025)
- [[Aluminum Chloride results in increased abundance of Aluminum] which results in increased detection of oxidative stress] which results in increased abundance of Malondialdehyde, in Brain (PMID 32959702)
- [Aluminum Chloride results in increased detection of oxidative stress] which results in increased abundance of Malondialdehyde, in Hippocampus (PMID 34663170)
- [Aluminum Chloride results in increased detection of oxidative stress] which results in increased abundance of Malondialdehyde, in Cerebral Cortex (PMID 34663170)
- [[Aluminum co-treated with Lead co-treated with Mercury co-treated with Manganese co-treated with Zinc co-treated with Selenium] results in increased detection of oxidative stress] which results in increased abundance of Malondialdehyde, in Cerebellum (PMID 37415728)
- [[Aluminum co-treated with Lead co-treated with Mercury co-treated with Manganese] results in increased detection of oxidative stress] which results in increased abundance of Malondialdehyde, in Cerebellum (PMID 37415728)
- [[Aluminum co-treated with Lead co-treated with Mercury co-treated with Manganese] results in increased detection of oxidative stress] which results in increased abundance of Malondialdehyde, in Cerebral Cortex (PMID 37415728)
- [aluminum phosphide results in increased detection of oxidative stress] which results in increased abundance of Malondialdehyde, in Heart (PMID 34139304)
- Amlodipine inhibits the reaction [[Iohexol results in increased detection of oxidative stress] which results in increased abundance of Malondialdehyde], in Serum (PMID 36207783)
- andrographolide inhibits the reaction [[Lipopolysaccharides results in increased detection of oxidative stress] which results in increased abundance of Malondialdehyde], in Aorta (PMID 38229310)
- anethole inhibits the reaction [[Doxorubicin results in increased detection of oxidative stress] which results in increased abundance of Malondialdehyde], in Heart (PMID 39029857)
- anethole inhibits the reaction [[Doxorubicin results in increased detection of oxidative stress] which results in increased abundance of Malondialdehyde], in Kidney (PMID 39029857)
- Anisomycin inhibits the reaction [evodiamine inhibits the reaction [[Bortezomib results in increased detection of oxidative stress] which results in increased abundance of Malondialdehyde]], in Ganglia, Spinal, Neurons (PMID 38010754)
- Anisomycin inhibits the reaction [evodiamine inhibits the reaction [[Bortezomib results in increased detection of oxidative stress] which results in increased abundance of Malondialdehyde]], in Schwann Cells, Cell Line, Transformed (PMID 38010754)
- Apigenin inhibits the reaction [[Methylmercury Compounds results in increased detection of oxidative stress] which results in increased abundance of Malondialdehyde], in Brain (PMID 35373622)
- Arginine inhibits the reaction [[Indomethacin results in increased detection of oxidative stress] which results in increased abundance of Malondialdehyde], in Gastric Mucosa (PMID 37483153)
- [aristolochic acid I results in increased detection of oxidative stress] which results in increased abundance of Malondialdehyde, in Kidney (PMID 35690179)
- [aristolochic acid I results in increased detection of oxidative stress] which results in increased abundance of Malondialdehyde, in Liver (PMID 34167444, 35850572)
- [Arsenic Trioxide results in increased detection of oxidative stress] which results in increased abundance of Malondialdehyde, in Kidney (PMID 37689273)
- [Arsenic Trioxide results in increased detection of oxidative stress] which results in increased abundance of Malondialdehyde, in Testis (PMID 34062077)
- [Arsenic Trioxide results in increased detection of oxidative stress] which results in increased abundance of Malondialdehyde, in Liver (PMID 38070468)
- [Arsenic Trioxide results in increased detection of oxidative stress] which results in increased abundance of Malondialdehyde, in Lung (PMID 38741475)
- [artemisinin results in increased detection of oxidative stress] which results in increased abundance of Malondialdehyde, in Erythrocytes (PMID 24876631)
- [artemisinin results in increased detection of oxidative stress] which results in increased abundance of Malondialdehyde, in Uterus (PMID 24876631)
- [Ascorbic Acid co-treated with alpha-Tocopherol] inhibits the reaction [[sodium arsenite results in increased detection of oxidative stress] which results in increased abundance of Malondialdehyde], in Spleen (PMID 37704839)
- [Ascorbic Acid co-treated with alpha-Tocopherol] inhibits the reaction [[sodium arsenite results in increased detection of oxidative stress] which results in increased abundance of Malondialdehyde], in Thymus Gland (PMID 37704839)
- [Aspirin results in increased detection of oxidative stress] which results in increased abundance of Malondialdehyde, in Gastric Mucosa (PMID 32295429)
- astaxanthine inhibits the reaction [[lipopolysaccharide, E coli O55-B5 results in increased detection of oxidative stress] which results in increased abundance of Malondialdehyde], in Lung (PMID 39873358)
- Atractyloside inhibits the reaction [cilnidipine inhibits the reaction [[Iohexol results in increased detection of oxidative stress] which results in increased abundance of Malondialdehyde]], in Serum (PMID 36207783)
- Atractyloside promotes the reaction [[Iohexol results in increased detection of oxidative stress] which results in increased abundance of Malondialdehyde], in Serum (PMID 36207783)
- [Atrazine results in increased detection of oxidative stress] which results in increased abundance of Malondialdehyde, in Cerebrum (PMID 34994930)
- [Atrazine results in increased detection of oxidative stress] which results in increased abundance of Malondialdehyde, in Serum (PMID 36282381)
- [Atrazine results in increased detection of oxidative stress] which results in increased abundance of Malondialdehyde, in Hippocampus (PMID 34994930)
- [Atrazine results in increased detection of oxidative stress] which results in increased abundance of Malondialdehyde, in Salivary Glands (PMID 34994930)
- [Azoxymethane results in increased detection of oxidative stress] which results in increased abundance of Malondialdehyde, in Colon (PMID 38078205)
- [Benzo(a)pyrene results in increased detection of oxidative stress] which results in increased abundance of Malondialdehyde, in Serum (PMID 34027802)
- [Benzo(a)pyrene results in increased detection of oxidative stress] which results in increased abundance of Malondialdehyde, in Lung (PMID 36736873)
- Berberine inhibits the reaction [[acetamiprid results in increased detection of oxidative stress] which results in increased abundance of Malondialdehyde], in Prosencephalon (PMID 37350525)
- Berberine inhibits the reaction [[acetamiprid results in increased detection of oxidative stress] which results in increased abundance of Malondialdehyde], in Mesencephalon (PMID 37350525)
- Berberine inhibits the reaction [[acetamiprid results in increased detection of oxidative stress] which results in increased abundance of Malondialdehyde], in Rhombencephalon (PMID 37350525)
- Berberine inhibits the reaction [[Cisplatin results in increased detection of oxidative stress] which results in increased abundance of Malondialdehyde], in Kidney (PMID 39645019)
- Betaine inhibits the reaction [[Doxorubicin results in increased detection of oxidative stress] which results in increased abundance of Malondialdehyde], in Kidney (PMID 37840533)
- Betaine inhibits the reaction [[Doxorubicin results in increased detection of oxidative stress] which results in increased abundance of Malondialdehyde], in Serum (PMID 38651543)
- betanin inhibits the reaction [[Doxorubicin results in increased detection of oxidative stress] which results in increased secretion of Malondialdehyde], in Myocytes, Cardiac, Cells, Cultured (PMID 34105389)
- bisacurone inhibits the reaction [[[Dietary Sugars co-treated with [Dietary Fats results in increased abundance of Streptozocin]] results in increased detection of oxidative stress] which results in increased abundance of Malondialdehyde], in Kidney (PMID 36510688)
- [bisphenol A analog results in increased detection of oxidative stress] which results in increased abundance of Malondialdehyde, in Uterus (PMID 33582552)
- [bisphenol A analog results in increased detection of oxidative stress] which results in increased abundance of Malondialdehyde, in Plasma (PMID 33582552)
- bisphenol A promotes the reaction [[Streptozocin results in increased detection of oxidative stress] which results in increased abundance of Malondialdehyde], in Testis (PMID 35187753)
- [bisphenol A results in increased detection of oxidative stress] which results in increased abundance of Malondialdehyde, in Lung (PMID 38027817)
- [bisphenol A results in increased detection of oxidative stress] which results in increased abundance of Malondialdehyde, in Liver (PMID 37570835, 39722417)
- [bisphenol A results in increased detection of oxidative stress] which results in increased abundance of Malondialdehyde, in Testis (PMID 37915476, 38513920)
- [bisphenol A results in increased detection of oxidative stress] which results in increased abundance of Malondialdehyde, in Kidney (PMID 39722417)
- [bisphenol F results in increased detection of oxidative stress] which results in increased abundance of Malondialdehyde, in Testis (PMID 37601897)
- [Bleomycin results in increased detection of oxidative stress] which results in increased abundance of Malondialdehyde, in Lung (PMID 37163307)
- boldine inhibits the reaction [[Carbon Tetrachloride results in increased detection of oxidative stress] which results in increased abundance of Malondialdehyde], in Liver (PMID 38500399)
- [Bortezomib results in increased detection of oxidative stress] which results in increased abundance of Malondialdehyde, in Ganglia, Spinal, Neurons (PMID 38010754)
- [Bortezomib results in increased detection of oxidative stress] which results in increased abundance of Malondialdehyde, in Schwann Cells, Cell Line, Transformed (PMID 38010754)
- Bosentan inhibits the reaction [[Fluorouracil results in increased detection of oxidative stress] which results in increased abundance of Malondialdehyde], in Heart (PMID 34800596)
- Buspirone inhibits the reaction [[Methotrexate results in increased detection of oxidative stress] which results in increased abundance of Malondialdehyde], in Hippocampus (PMID 37341015)
- [butralin results in increased detection of oxidative stress] which results in increased abundance of Malondialdehyde, in Kidney (PMID 34240313)
- Butyric Acid inhibits the reaction [[[Ethylene Glycol co-treated with Calcium Oxalate] results in increased detection of oxidative stress] which results in increased abundance of Malondialdehyde], in Kidney (PMID 37414240)
- [[Cadmium Chloride results in increased abundance of Cadmium] which affects detection of oxidative stress] which results in increased abundance of Malondialdehyde, in PC12 Cells (PMID 34767868)
- [[Cadmium Chloride results in increased abundance of Cadmium] which results in increased detection of oxidative stress] which results in increased abundance of Malondialdehyde, in Kidney (PMID 35384154)
- [[Cadmium Chloride results in increased abundance of Cadmium] which results in increased detection of oxidative stress] which results in increased abundance of Malondialdehyde, in Lung (PMID 37819390)
- [[Cadmium Chloride results in increased abundance of Cadmium] which results in increased detection of oxidative stress] which results in increased abundance of Malondialdehyde, in Erythrocytes, Membranes (PMID 26089033)
- [[Cadmium Chloride results in increased abundance of Cadmium] which results in increased detection of oxidative stress] which results in increased abundance of Malondialdehyde, in Testis (PMID 32781062)
- [[Cadmium Chloride results in increased abundance of Cadmium] which results in increased detection of oxidative stress] which results in increased abundance of Malondialdehyde, in Serum (PMID 29527696)
- [Cadmium Chloride results in increased detection of oxidative stress] which results in increased abundance of Malondialdehyde, in Cerebral Cortex (PMID 32392679)
- [Cadmium results in increased detection of oxidative stress] which results in increased abundance of Malondialdehyde, in Brain (PMID 34816377)
- [Cadmium results in increased detection of oxidative stress] which results in increased abundance of Malondialdehyde, in Testis (PMID 32347499, 33453244, 39536426)
- [Cadmium results in increased detection of oxidative stress] which results in increased abundance of Malondialdehyde, in Kidney (PMID 37224935, 39197519)
- [Cadmium results in increased detection of oxidative stress] which results in increased abundance of Malondialdehyde, in Liver (PMID 33740178, 38238535)
- [Cadmium results in increased detection of oxidative stress] which results in increased abundance of Malondialdehyde, in Kidney Tubules, Proximal, Cells, Cultured, Intracellular Space (PMID 38255838)
- [Cannabidiol results in decreased detection of oxidative stress] which results in decreased abundance of Malondialdehyde, in Plasma (PMID 36796712)
- [Cannabidiol results in decreased detection of oxidative stress] which results in decreased abundance of Malondialdehyde, in Liver (PMID 36796712)
- [cannabigerol results in increased detection of oxidative stress] which results in increased abundance of Malondialdehyde, in Plasma (PMID 36796712)
- [cannabigerol results in increased detection of oxidative stress] which results in increased abundance of Malondialdehyde, in Liver (PMID 36796712)
- Captopril inhibits the reaction [[bisphenol A results in increased detection of oxidative stress] which results in increased abundance of Malondialdehyde], in Lung (PMID 38027817)
- [carbendazim results in increased detection of oxidative stress] which results in increased abundance of Malondialdehyde, in Liver (PMID 35437878)
- [carbendazim results in increased detection of oxidative stress] which results in increased abundance of Malondialdehyde, in Kidney (PMID 35437878)
- [carbendazim results in increased detection of oxidative stress] which results in increased abundance of Malondialdehyde, in Brain (PMID 35513110)
- carbidopa, levodopa drug combination inhibits the reaction [[Rotenone affects detection of oxidative stress] which results in increased abundance of Malondialdehyde], in Brain (PMID 34042043)
- [Carbon Tetrachloride results in increased detection of oxidative stress] which results in increased abundance of Malondialdehyde (PMID 37009719)
- [Carbon Tetrachloride results in increased detection of oxidative stress] which results in increased abundance of Malondialdehyde, in Liver (PMID 25852135, 38500399, 39736447)
- Carnitine inhibits the reaction [[Atrazine results in increased detection of oxidative stress] which results in increased abundance of Malondialdehyde], in Serum (PMID 36282381)
- Carnitine inhibits the reaction [[Methotrexate results in increased detection of oxidative stress] which results in increased abundance of Malondialdehyde], in Kidney (PMID 37312617)
- carvacrol inhibits the reaction [[Thioacetamide results in increased detection of oxidative stress] which results in increased abundance of Malondialdehyde], in Liver (PMID 34155936)
